Diamorphine
KEGG drug group DG01003

## Class
- Neuropsychiatric agent
- DG01564  Opioid receptor agonist
- DG01563  mu-Opioid receptor agonist
- Analgesic
- DG01984  Opioid analgesics

## Members
- D07286  Diamorphine (BAN)
- D07810  Diacetylmorphine hydrochloride

## Comment
- ATC code: N07BC06
